MEGF10
Type: protein
Organism: Homo sapiens
Identifier: Q96KG7
Protein name: Multiple epidermal growth factor-like domains protein 10

Targets:
MEGF10 up-regulates Phagocytosis (phenotype) (indirect). PMID 28526325
MEGF10 up-regulates the activity of ABCA1 by binding. PMID 17205124